(3R)-hydroxy-(13Z,16Z,19Z,22Z)-octacosatetraenoyl-CoA (cpd40718) in ModelSEED biochemistry

formula C49H78N7O18P3S, charge -4; SMILES CCCCC/C=C\C/C=C\C/C=C\C/C=C\CCCCCCCCC[C@@H](O)CC(=O)SCCNC(=O)CCNC(=O)[C@H](O)C(C)(C)COP(=O)([O-])OP(=O)([O-])OC[C@H]1O[C@@H](n2cnc3c(N)ncnc32)[C@H](O)[C@@H]1OP(=O)([O-])[O-]; InChIKey DJFYUJGCXYXLHR-USTMILFWSA-J

Synonyms: (3R,13Z,16Z,19Z,22Z)-3-hydroxyoctacosatetraenoyl-coenzyme A(4-); (R)-3-OH-C28:4(omega-6)-CoA(4-); (R)-3-hydroxy-(13Z,16Z,19Z,22Z)-octacosatetraenoyl-CoA(4-); (R)-3-hydroxy-(13Z,16Z,19Z,22Z)-octacosatetraenoyl-coenzyme A(4-); 3'-phosphonatoadenosine 5'-{3-[(3R)-3-hydroxy-4-({3-[(2-{[(3R,13Z,16Z,19Z,22Z)-3-hydroxyoctacosa-13,16,19,22-tetraenoyl]sulfanyl}ethyl)amino]-3-oxopropyl}amino)-2,2-dimethyl-4-oxobutyl] diphosphate}; D-3-hydroxy-(13Z,16Z,19Z,22Z)-octacosatetraenoyl-CoA(4-)

ChEBI 76422

Formed in:
- NADPH + H+ + (13Z,16Z,19Z,22Z)-3-oxooctacosatetraenoyl-CoA <=> NADP + (3R)-hydroxy-(13Z,16Z,19Z,22Z)-octacosatetraenoyl-CoA (rxn50968)
Consumed in:
- (3R)-hydroxy-(13Z,16Z,19Z,22Z)-octacosatetraenoyl-CoA <=> H2O + (2E,13Z,16Z,19Z,22Z)-octacosapentaenoyl-CoA (rxn50969)